# The DUF4870 (DUF4780) Family (TC 9.B.210)

Transporter Classification Database family. Class 9: Incompletely Characterized Transport Systems; subclass 9.B: Putative transport proteins. 14 transport systems.

9.B.210.1.1  Tic20-like protein (see Tic20 under TC# 3.A.9.1.1) of 148 aas and 3 TMSs
Example: Tic20-like protein of Leptospira weilii
Protein: M3EPY9 - Tic20-like protein - Leptospira weilii serovar Topaz str. LT2116 - 3 TMS

9.B.210.1.2  Uncharacterized DUF4870 protein of 122 aas and 3 TMSs
Example: UP of Psychroflexus gondwanensis
Protein: N1WLQ6 - Uncharacterized protein - Psychroflexus gondwanensis ACAM 44 - 3 TMS

9.B.210.1.3  Uncharacterized protein of 121 aas and 3 TMSs.
Example: UP of Chloroflexi bacterium
Protein: OGO01438.1 - hypothetical protein A2Y72_04460 - Chloroflexi bacterium RBG_13_53_26 - 3 TMS

9.B.210.1.4  Uncharacterized DUF4870 protein of 132 aas and 3 TMSs.
Example: UP of Entamoeba histolytica
Protein: C4M2H9 - Uncharacterized protein - Entamoeba histolytica - 3 TMS

9.B.210.1.5  Uncharacterized protein of 119 aas and 3 TMSs.
Example: UP of Candidatus Micrarchaeota archaeon
Protein: OIO22786 - OIO22786.1 hypothetical protein AUJ65_05170 - Candidatus Micrarchaeota archaeon CG1_02_51_15 - 3 TMS

9.B.210.1.6  Uncharacterized protein of 205 aas and 3 TMSs
Example: UP of Sanghuangporus baumii
Protein: OCB92121.1 - hypothetical protein A7U60_g538 - Sanghuangporus baumii - 2 TMS

9.B.210.1.7  DUF4870 protein of 149 aas and 3 TMSs.
Example: DUF4870 protein of Nocardia sienata
Protein: WP_063059831.1 - DUF4870 domain-containing protein - Nocardia sienata - 3 TMS

9.B.210.1.8  Uncharacterized protein of 192 aas and 3 TMSs.
Example: UP of Roseburia faecis
Protein: CRL33771.1 - hypothetical protein M72_03051 - Roseburia faecis - 3 TMS

9.B.210.1.9  Uncharacterized protein of 129 aas and 3 TMSs.
Example: UP of Haloarcula californiae
Protein: M0K5I6 - Uncharacterized protein - Haloarcula californiae ATCC 33799 - 3 TMS

9.B.210.1.10  Uncharacterized protein with 186 aas and a C-termnal 3 TMSs.
Example: UP of Caldilinea aerophila
Protein: WP_044276278.1 - hypothetical protein - Caldilinea aerophila - 5 TMS

9.B.210.1.11  DUF4870 protein of 115 aas and 3 TMSs.
Example: DUF3870 protein of Terracidiphilus gabretensis
Protein: WP_058186819.1 - DUF4870 domain-containing protein - Terracidiphilus gabretensis - 3 TMS

9.B.210.1.12  Uncharacterized protein of 153 aas and 3 TMSs.
Example: UP of Occallatibacter savannae
Protein: WP_109489060.1 - hypothetical protein - Occallatibacter savannae - 3 TMS

9.B.210.2.1  Uncharacterized protein of 176 aas and 3 TMSs.
Example: UP of Treponema sp.
Protein: OHE59509.1 - hypothetical protein A2Y36_14785 - Treponema sp. GWA1_62_8 - 3 TMS

9.B.210.2.2  DUF4870 domain-containing protein of 143 aas and 3 TMSs.
Example: DUF4870 protein of Capnocytophaga canimorsus
Protein: WP_044729301.1 - DUF4870 domain-containing protein - Capnocytophaga canimorsus - 3 TMS